# Glutaryl-[acp] methyl ester
KEGG compound C20375
Also called: Glutaryl-[acyl-carrier protein] methyl ester

Properties:
- Formula: C6H9O3SR

Reactions:
- Enoylglutaryl-[acp] methyl ester + NADPH + H+ <=> Glutaryl-[acp] methyl ester + NADP+ (R10118, EC 1.3.1.10)
- Glutaryl-[acp] methyl ester + Malonyl-[acyl-carrier protein] <=> 3-Ketopimeloyl-[acp] methyl ester + CO2 + Acyl-carrier protein (R10119, EC 2.3.1.179, 2.3.1.41)

Pathways:
- Biotin metabolism (map00780)
- Metabolic pathways (map01100)
- Biosynthesis of cofactors (map01240)

Modules:
- Pimeloyl-ACP biosynthesis, BioC-BioH pathway, malonyl-ACP => pimeloyl-ACP (M00572)

Cross-references:
- PubChem: 163312113
